Chorismate biosynthesis in Capnoides sempervirens (Rock-harlequin) (Corydalis sempervirens)

Class: Metabolic intermediate biosynthesis

Sub-pathway: chorismate from D-erythrose 4-phosphate and phosphoenolpyruvate
Step 7 of 7: Chorismate synthase, chloroplastic, UniProt P27793, EC 4.2.3.5
  5-O-(1-carboxyvinyl)-3-phosphoshikimate = chorismate + phosphate [RHEA:21020]
  Cofactors: FMNH2
  Location: Plastid, chloroplast
